isoprocarb
Nilaparvata lugens, Comparative Toxicogenomics Database, MeSH C065256

Isoprocarb results in increased expression of mRNA:
- ABCA2, ABCH1 (PMID 32370222)

Isoprocarb results in decreased expression of mRNA:
- ABCC2, ABCD3 (PMID 32370222)

Effects on cell and tissue processes:
- [clothianidin results in decreased response to insecticide] which results in decreased susceptibility to isoprocarb, in Body Regions (PMID 30765055)
- [nitenpyram results in decreased response to insecticide] which results in decreased susceptibility to isoprocarb (PMID 31153474)
